Candidate Homo sapiens genes, from OCR of the figure and alias matching: TOLLIP, IRAK1, TRAF6, ECSIT, TBK1, TAB2, TAB1, RELA, IRF3, CD14, TLR4, TIRAP, MYD88, TLR5, TLR2, TLR1, TLR6

Caption: Toll-like receptor (TLR) signaling pathways. All TLRs, except TLR3 and the alternate TLR4-TRIF pathway, utilize intracellular adaptor protein MyD88 to activate NF-κB and the MAPKs. Classical immune cell generated inflammatory cytokines/mediators indirectly modulate motility, but MyD88-dependent signaling on non-bone derived cells also plays a substantial role in TLR4 induced ileus.
Paper: Membrane TLR Signaling Mechanisms in the Gastrointestinal Tract during Sepsis. Bettina M. Buchholz, et al. Neurogastroenterol Motil. ;22(3):232-245. PMC2951022, F1
Pathway figure: Toll-like receptor (TLR) signaling pathways
